CREB3L1: pathway-derived functional interactions
Reactome functional interaction network. Organism: Homo sapiens.

- CREB3L1 is acted on by [catalysis] MBTPS1, MBTPS2.
- CREB3L1 is acted on by [expression control] REST.